2,3-dihydroxybenzoate degradation

8 reactions in ModelSEED biochemistry, ordered through shared intermediates.

1. 2,3-Dihydroxybenzoate:oxygen 3,4-oxidoreductase (decyclizing) (rxn01096): O2 + 2,3-Dihydroxybenzoate => H+ + 3-Carboxy-2-hydroxymuconate semialdehyde. EC 1.13.11.14
2. R02763 (rxn01994): H+ + 3-Carboxy-2-hydroxymuconate semialdehyde => CO2 + 2-Hydroxymuconic semialdehyde
3. 2-Hydroxymuconate semialdehyde:NAD+ 6-oxidoreductase (rxn01993): H2O + NAD + 2-Hydroxymuconic semialdehyde => NADH + 2 H+ + 2-Hydroxymuconate. EC 1.2.1.32, 1.2.1.85; dG'0 -8.9 +/- 0.4 kcal/mol (eQuilibrator)
4. 4-oxalocrotonate tautomerase (rxn24985): (2Z)-5-oxohex-2-enedioate <=> 2-Hydroxymuconate. EC 5.3.2.-; dG'0 3.9 +/- 0.2 kcal/mol (eQuilibrator)
5. 4-oxalocrotonate carboxy-lyase (rxn18926): H+ + (2Z)-5-oxohex-2-enedioate => CO2 + 2-keto-4-pentenoate. EC 4.1.1.77
6. RXN-13120.c (rxn23401): (2Z,4E)-2-hydroxyhexa-2,4-dienedioate <=> (3E)-2-oxohex-3-enedioate. dG'0 -3.9 +/- 0.2 kcal/mol (eQuilibrator)
7. unnamed reaction (rxn48231): H+ + (3E)-2-oxohex-3-enedioate => CO2 + (2Z)-2-hydroxypenta-2,4-dienoate
8. unnamed reaction (rxn40789): H2O + NAD + 2-Hydroxymuconic semialdehyde => NADH + 2 H+ + (2Z,4E)-2-hydroxyhexa-2,4-dienedioate. EC 1.2.1.85; dG'0 -8.9 +/- 0.4 kcal/mol (eQuilibrator)

Classes: Aromatic Compound Degradation; Degradation/Utilization/Assimilation